A drug group

Class
- Neuropsychiatric agent
- DG01491  Muscarinic cholinergic receptor antagonist

This drug group is Mepenzolate.
KEGG drug group DG00040

Members
- C07818  Mepenzolate
- D00720  Mepenzolate bromide (JP19/INN)  <JP>

Comment
- ATC code: A03AB12
